Organism: Homo sapiens
Source: UniProt keyword, keyword

Members (11):
1. HPGDS, PLA2G4A, PRXL2B, PTGDS, PTGES, PTGES2, PTGES3, PTGIS, PTGS1, PTGS2, TBXAS1

Category: Prostaglandin biosynthesis